MNXR186402: reaction in the MetaNetX namespace

Reaction: a linoleyl-[acp] (MNXM148325) + AMP (MNXM728294) = linoleyl-AMP (MNXM148326) + ACP (MNXM740696)
Not balanced or not checked.
Compounds:
- a linoleyl-[acp] (MNXM148325; metacycM:CPD-17732), C32H55N3O9PS*2, charge -1, SMILES [*]N[C@@H](COP(=O)([O-])OCC(C)(C)[C@@H](O)C(=O)NCCC(=O)NCCSC(=O)CCCCCCC/C=C\C/C=C\CCCCC)C([*])=O
- AMP (MNXM728294; chebi:456215), C10H12N5O7P, charge -2, SMILES NC1=NC=NC2=C1N=CN2[C@@H]1O[C@H](COP(=O)([O-])[O-])[C@@H](O)[C@H]1O
- linoleyl-AMP (MNXM148326; metacycM:CPD-17731), C28H43N5O8P, charge -1, SMILES CCCCC/C=C\C/C=C\CCCCCCCC(=O)OP(=O)([O-])OC[C@H]1O[C@@H](N2C=NC3=C(N)N=CN=C32)[C@H](O)[C@@H]1O
- ACP (MNXM740696; seedM:cpd11493)

The same reaction in each source database:
- ModelSEED rxn45619: ACP + linoleyl-AMP = AMP + H+ + CPD-17732
